(S)-reticuline biosynthesis I

Source: MetaCyc pathway diagram

Identifier: PWY-3581

Processes:
1. 4-hydroxyphenylpyruvate + glu <=> tyr + 2-oxoglutarate
   catalysed by: tyrosine aminotransferase; AspC; TyrB (needs or is activated by PLP) (inhibited by 3-methyl-2-oxobutanoate, tyr, leu); AtrD; PhhC; AroJ (inhibited by glu); tyrosine aminotransferase (inhibited by carboxymethoxylamine, α-aminooxy-β-phenylpropanoate, (R)-3- (3,4-dihydroxyphenyl)lactate); aromatic amino acid aminotransferase I; tyrosine aminotransferase (inhibited by carboxymethoxylamine, (R)-3- (3,4-dihydroxyphenyl)lactate, α-aminooxy-β-phenylpropanoate); tryptophan aminotransferase [cytoplasm]; TAT
2. tyr + H+ => CO2 + tyramine
   catalysed by: tyrosine decarboxylase 2; tyrosine decarboxylase; tyrosine decarboxylase / dopa decarboxylase; dopa decarboxylase / tyrosine decarboxylase; MfnA (needs or is activated by PLP) (inhibited by o-methylhydroxylamine, hydroxylamine)
3. tyramine => dopamine
4. H+ + 4-hydroxyphenylpyruvate => (4-hydroxyphenyl)acetaldehyde + CO2
   catalysed by: pyruvate decarboxylase 3; pyruvate decarboxylase 1
5. L-dopa + H+ => dopamine + CO2
   catalysed by: tyrosine decarboxylase / dopa decarboxylase; AADC; dopa decarboxylase / tyrosine decarboxylase
6. dopamine + (4-hydroxyphenyl)acetaldehyde => H2O + (S)-norcoclaurine
   catalysed by: norcoclaurine synthase (needs or is activated by Fe2+) (inhibited by o-phenanthroline); norcoclaurine synthase
7. SAM + (S)-norcoclaurine => SAH + H+ + (S)-coclaurine
   catalysed by: norcoclaurine 6-O-methyltransferase; norcoclaurine 6-O-methyltransferase (inhibited by berberine, Ni2+, Zn2+, Co2+, Fe2+, SAH, Cu2+, Mn2+)
8. SAM + (S)-coclaurine => (S)-N-methylcoclaurine + H+ + SAH
   catalysed by: coclaurine N-methyltransferase (inhibited by Mn2+, Cu2+, Co2+)
9. NADPH + (S)-N-methylcoclaurine + H+ + O2 => H2O + 3'-hydroxy-N-methyl-(S)-coclaurine + NADP+
   catalysed by: N-methylcoclaurine 3′-monooxygenase
10. SAM + 3'-hydroxy-N-methyl-(S)-coclaurine => (S)-reticuline + SAH + H+
   catalysed by: 3'-hydroxy-N-methylcoclaurine 4'-O-methyltransferase (inhibited by Ni2+, Zn2+, Cu2+, Co2+, Fe2+)
11. 2 tyr + O2 => 2 L-dopa
   catalysed by: tyrosinase (needs or is activated by sodium dodecyl sulfate); L-tyrosine monooxygenase; tyrosinase; tyrosinase (subunit 1 tyrosinase, subunit 2 tyrosinase) (needs or is activated by Cu2+) (inhibited by 2-mercaptobenzothiazole, tropolone); tyrosinase (inhibited by phenylthiourea, O2, diethyldithiocarbamate)
